ADSL (Homo sapiens): relations recorded in Comparative Toxicogenomics Database
Pathway Commons computed the links between genes from records about chemicals. Many just mean that two genes share a chemical or a treatment in the cited papers.

ADSL has its expression controlled by ESR2 [PMID 20884965]; FGF2 [PMID 37664457].
ADSL has its state changed by ABCC1 [PMID 12018890, 23052202, 26598702]; AQP9 [PMID 15336539, 16968895, 19100828, 23563754, 25953102, 26598702]; CSF3 [PMID 22940758, 26598702]; OGA; SLC2A1 [PMID 17064664, 26598702].
ADSL is affected by 1-chloro-2,4-dinitrobenzene; 2-amino-14,16-dimethyloctadecan-3-ol [PMID 32044396]; 3,3',5,5'-tetrabromobisphenol A [PMID 31675489]; Arsenic Trioxide [PMID 26598702]; CGP 52608 [PMID 28238834]; Cuprizon [PMID 34122009]; FR900359 [PMID 37730182]; Resveratrol [PMID 23557933]; aflatoxin B1 [PMID 19770486, 27153756]; all-trans-retinoic acid [PMID 33167477]; benzatropine [PMID 34122009]; benzene-1,2,4-triol [PMID 17572062]; bisphenol A [PMID 37567409]; caffeine [PMID 35688186]; chloropicrin [PMID 26352163]; copper(II) sulfate [PMID 19549813]; diazinon [PMID 22964155]; dicrotophos [PMID 28302478]; disodium selenite [PMID 18175754]; doxorubicin [PMID 29803840]; enzyme inhibitor [PMID 23301498]; genistein [PMID 20884965]; haloperidol [PMID 34122009]; hydralazine [PMID 17183730]; ivermectin [PMID 32959892].
ADSL is affected by lead(0) [PMID 28903495]; methyl methanesulfonate [PMID 23649840]; paracetamol [PMID 21420995]; perfluorooctanoic acid [PMID 26879310]; silicon dioxide [PMID 25351596]; sunitinib [PMID 31533062]; valproic acid [PMID 17183730, 17292431, 19101580, 23179753, 25979313, 30180205]; zoledronic acid [PMID 20977926].
ADSL is in a complex with RORA.